MNXR157700: Galactolipid galactosyltransferase(18:1(9Z)/16:1(9Z))

Reaction: 1,2-Diacyl-sn-glycerol(20:5(5Z,8Z,11Z,14Z,17Z)/16:2(9Z,12Z)) + Digalactosyldiacylglycerol (1-(9Z)-octadecenoyl,2-(9Z)-hexadecenoyl, 18:1(9Z)/16:1(9Z)) = 1,2-Diacyl-3-O-galactosyl-sn-glycerol(20:5(5Z,8Z,11Z,14Z,17Z)/16:2(9Z,12Z)) + Monogalactosyldiacylglycerol (1-(9Z)-octadecenoyl,2-(9Z)-hexadecenoyl, 18:1(9Z)/16:1(9Z))
Not balanced or not checked.

The same reaction in each source database:
- BiGG GGGT_OLE_HDE_12_h (Galactolipid galactosyltransferase(18:1(9Z)/16:1(9Z))): Digalactosyldiacylglycerol (1-(9Z)-octadecenoyl,2-(9Z)-hexadecenoyl, 18:1(9Z)/16:1(9Z)) + 1,2-Diacyl-sn-glycerol(20:5(5Z,8Z,11Z,14Z,17Z)/16:2(9Z,12Z)) = Monogalactosyldiacylglycerol (1-(9Z)-octadecenoyl,2-(9Z)-hexadecenoyl, 18:1(9Z)/16:1(9Z)) + 1,2-Diacyl-3-O-galactosyl-sn-glycerol(20:5(5Z,8Z,11Z,14Z,17Z)/16:2(9Z,12Z))
